Target: ASB17
Organism: Homo sapiens
Identifier: Q8WXJ9
Protein name: Ankyrin repeat and SOCS box protein 17

Regulation collected from pathway and interaction resources:
- E2F4 (Transcription factor E2F4) regulates transcription of ASB17 [HTRIdb; PMID 17531812]

Intercellular roles and location: intracellular